Organism: Saccharomyces cerevisiae S288C
EC: 2.7.7.3
General function: Involved in nucleotidyltransferase activity

## Reactions
4'-phosphopantetheine + Adenosine triphosphate + hydron => Pyrophosphate + Dephospho-CoA

## Pathways
beta-Alanine metabolism (PW002381); beta-Alanine metabolism (ec00410)

## Metabolites
Adenosine triphosphate; Pyrophosphate; Pantetheine 4'-phosphate; Dephospho-CoA; hydron; 4'-phosphopantetheine

## Gene Ontology
Function: catalytic activity; transferase activity; transferase activity, transferring phosphorus-containing groups; nucleotidyltransferase activity
Process: metabolic process; biosynthetic process

## References
PMID 9090054, PMID 9169869, PMID 17322287, PMID 9133740, PMID 14562106

Protein: Uncharacterized protein YGR277C (CAB4, YGR277C, UniProt P53332)